Reaction: UDP + G00083 = VI2Fuc-nLc6 + UDP-D-galactose
Not balanced or not checked.
Compounds:
- UDP (MNXM1102130; keggG:G10619)
- G00083 (MNXM13394; keggG:G00083)
- VI2Fuc-nLc6 (MNXM735741; keggG:G00071)
- UDP-D-galactose (MNXM741191; keggG:G10609)

The same reaction in each source database:
- KEGG: UDP-D-galactose + VI2Fuc-nLc6 <=> UDP + G00083

Names: fucosylgalactoside 3-alpha-galactosyltransferase
EC numbers: 2.4.1.37 (fucosylgalactoside 3-alpha-galactosyltransferase)
Source identifiers: KEGG R06190
MetaNetX MNXR110057
